Pathway figure: Estrogen receptor signaling pathways
Paper: Impact of estrogens and estrogen receptor-α in brain lipid metabolism. Eugenia Morselli, et al. Am J Physiol Endocrinol Metab. 2018 Jul 1;315(1):E7-E14. PMC7717113, F1
Candidate Homo sapiens genes, from OCR of the figure and alias matching: AIMP2, ANGPT1, ANGPT2, ANGPT4, AREG, BDNF, CSF1, EFNA1, EFNA2, EFNA3, EFNA4, EFNA5, EGF, EREG, FGF1, FGF10, FGF16, FGF17, FGF18, FGF19, FGF2, FGF20, FGF21, FGF22, FGF23, FGF3, FGF4, FGF5, FGF6, FGF7, FGF8, FGF9, FLT3LG, HGF, IGF1, IGF2, INS, KITLG, NGF, NTF3, NTF4, PDGFA, PDGFB, PDGFC, PDGFD, PGF, TGFA, VEGFA, VEGFB, VEGFC, VEGFD, ESR1, VDAC1, VDAC2, VDAC3, CA5A, CAV2, CAV1, CAV3, PIK3CA, PIK3CB, PIK3CD, PIK3CG, PIK3R3, PIK3R4, PIK3R5, PIK3R6, PIK3R1, PIK3R2, CRK, MAPK14, MAPK1, GRAP2, AHSA1, POLDIP2, MAPK11, MAPK12, MAPK13, PRKAR1A, PRKAR1B, PRKAR2A, PRKAR2B, PRKACA, PRKACB, PRKACG, MAPK8, MAPK9, MAPK10, EPHB2, MAPK3, PRRT2, PRKCA, PRKCB, PRKCD, PRKCE, PRKCG, PRKCH, PRKCI, PRKCQ, PRKCZ, PRKD3, NOS3, ENO4, CREB1, CREB3, CREB5, CREB3L1, CREB3L2, CREB3L3, CREB3L4, CREM, ATF1, ATF2, TF

Caption: Estrogen receptor signaling pathways. Estrogen receptor-α (ESR1) signaling occurs through genomic and nongenomic mechanisms. During the genomic signaling pathway, ESR1 is activated by 17β-estradiol (17β-E2), which represents the strongest natural ligand. 17β-E2 binds to ESR1 in the cytoplasm; here, ER-α dimerizes and translocates to the nucleus, where it modulates the transcription of target genes by interacting with the estrogen-responsive elements (ERE) on the DNA. ESR1 can also be activated by growth factors. Growth factors activate their tyrosine kinase receptors, which stimulate a tyrosine kinase cascade leading to the phosphorylation and activation of ESR1. Phosphorylated ESR1 (P) translocates to the nucleus, where it modulates gene transcription. Through the genomic signaling pathway, ESR1 mediates most of estrogen’s reproductive effects and some of the estrogen-related metabolic actions. During the nongenomic signaling pathway, ESR1 located at the cell membrane initiates a rapid cytosolic signaling cascade. ESR1 at the plasma membrane generally localizes in the lipid rafts, where it interacts with the proteins caveolin-1 (Cav) and voltage-dependent anion channel (VDAC), where it activates rapid cytosolic signaling events. Through the nongenomic signaling pathway, ESR1 has been shown to regulate adiposity and control body weight as well as to exert neuroprotective functions. eNOS, endothelial nitric oxide synthase; PI3K, phosphatidylinositol 3-kinase; CREB, cAMP-responsive element binding. TF, transcription factor.
